A KEGG ortholog group

## Pathways
* Malaria (map05144)

## Diseases
* Malaria (H00361)

## Functional classification
* KEGG Orthology (KO) > Brite Hierarchies > Protein families: signaling and cellular processes > CD molecules
* CD molecules > Proteins

The ortholog described above: glycophorin C
KEGG ortholog K06576
Symbol: GYPC, CD236

## Genes in model organisms
* Homo sapiens (human): GYPC
* Mus musculus (house mouse): Gypc
* Rattus norvegicus (rat): Gypc
* Danio rerio (zebrafish): gypc

## References
* Colin Y et al. Isolation of cDNA clones and complete amino acid sequence of human erythrocyte glycophorin C. J Biol Chem 261:229-33 (1986) PMID:2416746
* Lobo CA et al. Glycophorin C is the receptor for the Plasmodium falciparum erythrocyte binding ligand PfEBP-2 (baebl). Blood 101:4628-31 (2003) PMID:12576308
